GBP1-PIM1-TUBB3 complex
Homo sapiens, CORUM

TUBB3 function is linked to two GTPases: guanylate-binding protein 1 (GBP1), which activates its function, and GNAI1, which inhibits it. PIM1 was identified as the downstream partner of GBP1, recruited into the cytoskeleton under hypoxic conditions. TUBB3 behaves as a gateway for prosurvival signals, such as PIM1, to move into the cytoskeleton. When cells are exposed to microenvironmental stressors, they activate this pathway by telling the cytoskeleton to incorporate PIM1 through GBP1 and TUBB3, which ultimately leads to drug resistance (PMID: 21520077).

Functions: response to hypoxia; GTP binding; cytoskeleton; tubulin binding
Disease: TUBB3 is a predictive biomarker in ovarian cancer and other solid tumor malignancies (PMID: 21520077).
Cell line: human A2780 cells, OVCAR3 human adenocarcinoma cells, ovarian cancer patients
Purification: far western blotting; western blot
Reference: PMID 21520077

Subunits (3):
- GBP1 (guanylate binding protein 1): Guanylate-binding protein 1
- TUBB3 (tubulin beta 3 class III): Tubulin beta-3 chain
- PIM1 (Pim-1 proto-oncogene, serine/threonine kinase): Serine/threonine-protein kinase pim-1
